echinoid
KEGG ortholog K16680
Symbol: ED

## Pathways
* Hippo signaling pathway - fly (map04391)

## Functional classification
* KEGG Orthology (KO) > Brite Hierarchies > Protein families: signaling and cellular processes > Cytoskeleton proteins
* Cytoskeleton proteins > Eukaryotic cytoskeleton proteins > Actin filaments / Microfilaments > Actin-binding proteins > Others

## Genes in model organisms
* Drosophila melanogaster (fruit fly): ed, fred

## References
* Lecuit T. Cell adhesion: sorting out cell mixing with echinoid? Curr Biol 15:R505-7 (2005) doi:10.1016/j.cub.2005.06.028
